Relations of Homo sapiens SNORD29 in Comparative Toxicogenomics Database, through Pathway Commons

SNORD29 is affected by aflatoxin B1 [PMID 27153756]; sodium arsenite [PMID 24516582]; versicolorin A [PMID 32106047].